selamectin
Mus musculus, Comparative Toxicogenomics Database, MeSH C414354

Selamectin results in decreased activity of protein:
- Abcb1a (PMID 17134887)
- Ano1 (PMID 32201246)

Selamectin results in increased expression of:
- Cdh1, Esr1 (PMID 26078298)

Interactions in context:
- [ABCB1A protein co-treated with ABCB1B protein] affects the susceptibility to selamectin (PMID 19161460)
- selamectin inhibits the reaction [MXD1 protein binds to SIN3A protein] (PMID 26078298)

Effects on cell and tissue processes:
- selamectin inhibits the reaction [ANO1 protein results in increased chloride transmembrane transport], in CHO Cells (PMID 32201246)
- selamectin inhibits the reaction [ANO1 protein results in increased chloride transmembrane transport], in Lung, Cell Line, Tumor (PMID 32201246)
- selamectin results in increased negative regulation of cell migration, in Lung, Cell Line, Tumor (PMID 32201246)
- selamectin results in increased negative regulation of cell population proliferation, in Lung, Cell Line, Tumor (PMID 32201246)
- selamectin results in increased positive regulation of apoptotic process, in Lung, Cell Line, Tumor (PMID 32201246)
- selamectin results in increased positive regulation of cellular response to drug, in Mammary Glands, Animal, Cell Line, Tumor (PMID 26078298)
- selamectin results in increased response to antineoplastic agent, in Mammary Glands, Animal, Cell Line, Tumor (PMID 26078298)
- [selamectin results in increased response to antineoplastic agent] which results in increased susceptibility to Tamoxifen, in Mammary Glands, Animal, Cell Line, Tumor (PMID 26078298)
